LRIF1 (ligand dependent nuclear receptor interacting factor 1)
Signalling relations curated in SPIKE. Organism: Homo sapiens.

- Interacts with: LAMTOR5 (Y2H) [PMID 16169070]; MLLT3 (Y2H) [PMID 16169070]; NOC2L (Y2H) [PMID 16189514]; PDCD5 (Y2H) [PMID 16169070]; CETN3 (Y2H) [PMID 16169070]; WWC1 (Y2H) [PMID 16169070]; FEZ1 (Y2H) [PMID 15383276]; SNURF (Y2H) [PMID 16169070]; SELENBP1 (Y2H) [PMID 16169070]; BARD1 (Y2H) [PMID 15383276]; HSPB1 (Y2H) [PMID 16169070]; CKMT2 (Y2H) [PMID 16169070]; KBTBD7 (Y2H) [PMID 15383276]; LRIF1 (Y2H) [PMID 15383276]; LRIF1 (Y2H) [PMID 15383276]; CRCT1 (Y2H) [PMID 16169070]; PSPC1 (Y2H) [PMID 16169070]; RHOH (Y2H) [PMID 16169070]; SAT1 (Y2H) [PMID 16169070]; MOB4 (Y2H) [PMID 16169070]; MPHOSPH6 (Y2H) [PMID 16169070]; HSPB3 (Y2H) [PMID 16169070]; MRPS6 (Y2H) [PMID 16169070]; CRIPTO (Y2H) [PMID 16169070]; RBM5 (Y2H) [PMID 16169070]
- Interacts with: PQBP1 (Y2H) [PMID 16169070]; STX5 (Y2H) [PMID 16169070]; SETDB1 (Y2H) [PMID 15383276]; RNF10 (Y2H) [PMID 16169070]; SULT1E1 (Y2H) [PMID 16169070]; SMN2 (Y2H) [PMID 16169070]; KLHL20 (Y2H) [PMID 16169070]; EIF6 (Y2H) [PMID 16169070]; GC (Y2H) [PMID 16169070]; TSPAN6 (Y2H) [PMID 16169070]; TK1 (Y2H) [PMID 16169070]; TGIF1 (Y2H) [PMID 16169070]; KLK10 (Y2H) [PMID 16169070]; WDR62 (Y2H) [PMID 16169070]; GIT1 (Y2H) [PMID 15383276]; COX17 (Y2H) [PMID 16169070]; HAP1 (Y2H) [PMID 15383276]; HSPE1 (Y2H) [PMID 16169070]; PFN1 (Y2H) [PMID 16169070]; MAD2L1BP (Y2H) [PMID 16169070]; HMGB1 (Y2H) [PMID 16169070]; PFDN1 (Y2H) [PMID 16169070]; IMMT (Y2H) [PMID 15383276]; PAFAH1B3 (Y2H) [PMID 16169070]; PAEP (Y2H) [PMID 16169070]
- Interacts with: PNP (Y2H) [PMID 16169070]; KAT7 (Y2H) [PMID 15383276]; SNU13 (Y2H) [PMID 16169070]; NACA (Y2H) [PMID 16169070]; BRMS1 (Y2H) [PMID 16169070]; CPE (Y2H) [PMID 16169070]; MNAT1 (Y2H) [PMID 16169070]; VIM (Y2H) [PMID 16169070]; ID2 (Y2H) [PMID 16169070]; ETHE1 (Y2H) [PMID 16169070]; UBE2V2 (Y2H) [PMID 16169070]; CRADD (Y2H) [PMID 16169070]; APLP1 (Y2H) [PMID 15383276]; POLR3F (Y2H) [PMID 16169070]; DDIT4 (Y2H) [PMID 16169070]; GPRASP2 (Y2H) [PMID 15383276]; GSTM4 (Y2H) [PMID 16169070]; KAT5 (Y2H) [PMID 15383276]; BOC (Y2H) [PMID 16169070]; NRBP1 (Y2H) [PMID 16169070]; AKR1C3 (Y2H) [PMID 16169070]; HLA-DQA1 (Y2H) [PMID 16169070]; POLR2C (Y2H) [PMID 16169070]; ZNF24 (Y2H) [PMID 16169070]; ATP1B1 (Y2H) [PMID 16169070]
- Interacts with: ATF3 (Y2H) [PMID 16169070]; SERPINB9 (Y2H) [PMID 16169070]; CDKN2C (Y2H) [PMID 16169070]; BMI1 (Y2H) [PMID 16169070]; LAMA4 (Y2H) [PMID 16169070]; ANKRD24 (Y2H) [PMID 16169070]; HMOX2 (Y2H) [PMID 16169070]; PSMD11 (Y2H) [PMID 16169070]; PSG11 (Y2H) [PMID 16169070]; RAB27A (Y2H) [PMID 16169070]; RFC5 (Y2H) [PMID 16169070]; RIT1 (Y2H) [PMID 16169070]; MRPS12 (Y2H) [PMID 16169070]; RPLP1 (Y2H) [PMID 16169070]; RPL37A (Y2H) [PMID 16169070]; RPA2 (Y2H) [PMID 16169070]; PCDHA4 (Y2H) [PMID 16169070]; S100A8 (Y2H) [PMID 16169070]; RRM1 (Y2H) [PMID 16169070]; PLEKHA4 (Y2H) [PMID 16169070]; GADD45G (Y2H) [PMID 15383276]; ARL3 (Y2H) [PMID 16169070]; CHD3 (Y2H) [PMID 15383276]; CDC42 (Y2H) [PMID 16169070]; CBX1 (Y2H) [PMID 16169070]
- Interacts with: PRMT1 (Y2H) [PMID 16169070]; PIAS4 (Y2H) [PMID 15383276]; BRD7 (Y2H) [PMID 15383276]; HSPBP1 (Y2H) [PMID 16169070]; FXR1 (Y2H) [PMID 16169070]; FAS (Y2H) [PMID 16169070]